MNXR113301: dTDP-4-dehydro-6-deoxy-alpha-D-glucopyranose:dTDP-3-dehydro-6-deoxy-alpha-D-galactopyranose isomerase

Reaction: dTDP-4-dehydro-6-deoxy-alpha-D-glucose (MNXM1363974) = dTDP-3-dehydro-6-deoxy-alpha-D-galactose (MNXM3014)
Mass and charge balanced.
Compounds:
- dTDP-4-dehydro-6-deoxy-alpha-D-glucose (MNXM1363974; chebi:57649), C16H22N2O15P2, charge -2, SMILES CC1=CN([C@H]2C[C@H](O)[C@@H](COP(=O)([O-])OP(=O)([O-])O[C@H]3O[C@H](C)C(=O)[C@H](O)[C@H]3O)O2)C(=O)NC1=O
- dTDP-3-dehydro-6-deoxy-alpha-D-galactose (MNXM3014; chebi:63303), C16H22N2O15P2, charge -2, SMILES CC1=CN([C@H]2C[C@H](O)[C@@H](COP(=O)([O-])OP(=O)([O-])O[C@H]3O[C@H](C)[C@H](O)C(=O)[C@H]3O)O2)C(=O)NC1=O
EC numbers: 5.3.2.3 (TDP-4-oxo-6-deoxy-alpha-D-glucose-3,4-oxoisomerase (dTDP-3-dehydro-6-deoxy-alpha-D-galactopyranose-forming))

The same reaction in each source database:
- KEGG R09904 (dTDP-4-dehydro-6-deoxy-alpha-D-glucopyranose:dTDP-3-dehydro-6-deoxy-alpha-D-galactopyranose isomerase): dTDP-4-oxo-6-deoxy-D-glucose <=> dTDP-3-dehydro-6-deoxy-alpha-D-galactopyranose
- MetaCyc RXN-12839: dTDP-4-dehydro-6-deoxy-alpha-D-glucopyranose => dTDP-3-dehydro-6-deoxy-alpha-D-galactopyranose
- Rhea 31835: dTDP-4-dehydro-6-deoxy-alpha-D-glucose = dTDP-3-dehydro-6-deoxy-alpha-D-galactose
- ModelSEED rxn16742 (dTDP-4-dehydro-6-deoxy-alpha-D-glucopyranose:dTDP-3-dehydro-6-deoxy-alpha-D-galactopyranose isomerase; FdtA; R09904; TDP-4-oxo-6-deoxy-alpha-D-glucose-3,4-oxoisomerase (dTDP-3-dehydro-6-deoxy-alpha-D-galactopyranose-forming); TDP-6-deoxy-hex-4-ulose isomerase; dTDP-6-deoxy-hex-4-ulose isomerase): dTDP-4-oxo-6-deoxy-D-glucose = dTDP-3-dehydro-6-deoxy-alpha-D-galactopyranose
